# 3-deoxy-manno-octulosonate cytidylyltransferase (gene KDSB, UniProt A6L5J0, HMDBP13821); also called CMP-2-keto-3-deoxyoctulosonic acid synthase, CKS, CMP-KDO synthase

Organism: Phocaeicola vulgatus ATCC 8482
EC: 2.7.7.38
Specific function: Activates KDO (a required 8-carbon sugar) for incorporation into bacterial lipopolysaccharide in Gram-negative bacteria.
Domains: CTP_transf_3 (PF02348)

## Pathways
CMP-3-deoxy-D-manno-octulosonate biosynthesis; Lipopolysaccharide biosynthesis (map00540)

## Associated metabolites
Lipopolysaccharide

## Gene Ontology
Biological process: lipopolysaccharide biosynthetic process; CMP-keto-3-deoxy-D-manno-octulosonic acid biosynthetic process
Cellular component: cytoplasm
Molecular function: 3-deoxy-manno-octulosonate cytidylyltransferase activity

## References
PMID 17579514